Reaction: Z-3-Phenylpropionaldoxime <-> H2O + Z-3-Phenylpropiononitrile (SABIO-RK)

Rhodococcus globerulus: Ammonia-lyases (EC 4.3.1), oxd (Q76EV4). Source: A gene cluster responsible for alkylaldoxime metabolism coexisting with nitrile hydratase and amidase in Rhodococcus globerulus A-4 (PMID 14556637).
  Z-3-Phenylpropionaldoxime => H2O + Z-3-Phenylpropiononitrile; recombinant; pH 7, 30 °C; Vmax/Km(Z-3-Phenylpropionaldoxime) 0.002833 katal M^-1 g^-1, Vmax 6.533e-06 katal g^-1, Km(Z-3-Phenylpropionaldoxime) 0.00231 M, concentration(Z-3-Phenylpropionaldoxime) 0.005 M